# FCGR3A
Type: protein
Organism: Homo sapiens
Identifier: P08637
Protein name: Low affinity immunoglobulin gamma Fc region receptor III-A

Curated causal relations that act on it:
- Immune complexes (stimulus) up-regulates the activity of FCGR3A (indirect).
  Evidence (PMID 17558411; Homo sapiens, macrophage): After binding their antibody ligands, FcgRI and FcgRIII deliver activating signals through an association with the FcRg-chain (FcRg), a transmembrane adaptor protein with an immuno-receptor tyrosine-based activation motif in its cytoplasmic domain.